MNXR188676: Demand for Palmitoyl Coenzyme A

Reaction: hexadecanoyl-CoA (MNXM1106160) [side 1] = hexadecanoyl-CoA (MNXM1106160) [side 2]
Mass and charge balanced. Transport between compartments.

The same reaction in each source database:
- BiGG DM_pmtcoa_r (Demand for Palmitoyl Coenzyme A): Palmitoyl-CoA (n-C16:0CoA) [model boundary] = Palmitoyl-CoA (n-C16:0CoA) [endoplasmic reticulum]
- BiGG PMTCOAFABP1tc (Transport of palmitoyl coA into the enterocytes): Palmitoyl-CoA (n-C16:0CoA) [endoplasmic reticulum] = Palmitoyl-CoA (n-C16:0CoA) [cytosol]
- BiGG PMTCOAFABP1tc_1 (Transport of Palmitoyl Coenzyme A): 2 Palmitoyl-CoA (n-C16:0CoA) [endoplasmic reticulum] = 2 Palmitoyl-CoA (n-C16:0CoA) [cytosol]
- BiGG PMTCOAth (Palmitoyl-CoA transport (chloroplast)): Palmitoyl-CoA (n-C16:0CoA) [chloroplast] = Palmitoyl-CoA (n-C16:0CoA) [cytosol]
- BiGG PMTCOAtm (Palmitoyl-CoA transport (mitochondria)): Palmitoyl-CoA (n-C16:0CoA) [cytosol] = Palmitoyl-CoA (n-C16:0CoA) [mitochondrion]
- BiGG PMTCOAts (Palmitoyl-CoA transport (eyespot)): Palmitoyl-CoA (n-C16:0CoA) [s] = Palmitoyl-CoA (n-C16:0CoA) [chloroplast]
- BiGG PMTCOAtx (Fatty acid intracellular transport): Palmitoyl-CoA (n-C16:0CoA) [peroxisome] = Palmitoyl-CoA (n-C16:0CoA) [cytosol]
- BiGG SK_pmtcoa_c (Sink pmtcoa): Palmitoyl-CoA (n-C16:0CoA) [model boundary] = Palmitoyl-CoA (n-C16:0CoA) [cytosol]
- ModelSEED rxn31566 (R_Intracellular_Palmitoyl_CoA__transport_between_cytosol_and_peroxisome; R_Intracellular_Palmitoyl_CoA_transport; R_cxTrasport_C00154; palmitoyl-CoA transport): Palmitoyl-CoA [inside] = Palmitoyl-CoA [outside]
- ModelSEED rxn32455 (R_Intracellular_Palmitoyl_CoA_transport; TR_met1034_c_m; palmitoyl-CoA transport): Palmitoyl-CoA [inside] = Palmitoyl-CoA [outside]
- ModelSEED rxn32458 (R_Intracellular_Palmitoyl_CoA_transport; TR_met1034_c_r; palmitoyl-CoA transport): Palmitoyl-CoA [inside] = Palmitoyl-CoA [outside]
- ModelSEED rxn34398 (palmitoyl-CoA transport (chloroplast); R_Intracellular_Palmitoyl_CoA_transport; R_PMTCOAth; palmitoyl-CoA transport): Palmitoyl-CoA [inside] = Palmitoyl-CoA [outside]
- VMH PMTCOAFABP1tc: 2 Palmitoyl-CoA (n-C16:0CoA) [cytosol] => 2 Palmitoyl-CoA (n-C16:0CoA) [endoplasmic reticulum]
- VMH PMTCOAtx: Palmitoyl-CoA (n-C16:0CoA) [cytosol] => Palmitoyl-CoA (n-C16:0CoA) [peroxisome]
